Candidate Homo sapiens genes, from OCR of the figure and alias matching: NOTO, CTNNB1, SOX2, NANOG, GSC, CER1, FOXA2, NODAL, EOMES, MIXL1, LEFTY1, SOX17, SHH, SOX5, FOXJ1, FOXA1, CDH2, FN1, KRT18, TBX6, FOXF1

Caption: Visual summary of the main findings of the study. Human iPSCs were generated from dermal fibroblasts using 4 reprogramming factors (Oct4, Klf4, Sox2 and c-Myc = OKSM). Activation at day 2: WNT/β-catenin pathway activity (intermediate concentration of CHIR = Mid WNT) induced an increase in NODAL and LEFTY1 gene expression. In this condition, high levels of bipotent mesendoderm progenitors (T+/FOXA2+ cells) were generated. Supplementation with Activin A resulted in hiPSCs commitment toward endoderm lineage (T-/FOXA2+ progenitor cells). High WNT pathway activation (high concentration of CHIR = High WNT) resulted in hiPSCs commitment toward mesoderm lineage (T+/FOXA2- progenitor cells). Differentiation from day 3: Mesendoderm progenitors transfected with synthetic mRNAs encoding human NOTO transcription factor and sustained with Mid WNT signalling activation generated axial mesoderm progenitors (T+/FOXA2+ cells). Stabilization up to day 7: NOTO transfection and Mid WNT signalling activation increased both SHH and FGF signalling pathway activities in axial mesoderm progenitors, which further differentiated into stable notochord-like cell population (NLC) at day 7 (T+/FOXA2+ cells and T+/SOX9+ cells). Human iPSC-derived NLC expressed embryonic notochord-related markers. Blue arrows indicate optimal culture condition for notochordal differentiation. Sets of gene markers relative to lineages or specific cell-types are indicated.
Paper: NOTO Transcription Factor Directs Human Induced Pluripotent Stem Cell-Derived Mesendoderm Progenitors to a Notochordal Fate. Pauline Colombier, et al. Cells. 2020 Feb;9(2):509. PMC7072849, F9
Pathway figure: Visual summary of the main findings of the study
